Gramd1b: innate immunity interactions
Curated in InnateDB. Organism: Mus musculus.

Stat4 interacts with Gramd1b (transcriptional regulation; Gramd1b dna). chromatin immunoprecipitation array, CD4-positive helper T cell, PMID 19710469